SBML model, repository luiz-ladeira/reactome_to_celldesigner_converter: Spry regulation of FGF signaling

Publication: PMID 19570949, PMID 9458049, PMID 16893902, PMID 19690147
Annotated as: Reactome R-HSA-1295596

Sprouty was initially characterized as a negative regulator of FGFR signaling in Drosophila. Human cells contain four genes encoding Sprouty proteins, of which Spry2 is the best studied and most widely expressed. Spry proteins modulate the duration and extent of signaling through the MAPK cascade after FGF stimulation, although the mechanism appears to depend on the particular biological context. Some studies have suggested that Sprouty binds to GRB2 and interferes with the recruitment of GRB2-SOS1 to the receptor, while others have shown that Sprouty interferes with the MAPK cascade at the level of RAF activation. In addition to modulating the MAPK pathway in response to FGF stimulation, Sprouty itself appears to be subject to complex post-translational modification that regulates its activity and stability.

Compartments: plasma membrane GO:0005886; cytosol GO:0005829

Species
- PP2A(A:C):S112/S121-pSPRY2 [plasma membrane]: symbol species_934578; Reactome R-HSA-934578; Reactome R-MMU-934578; Reactome R-RNO-934578; Reactome R-CFA-934578; Reactome R-BTA-934578; Reactome R-SSC-934578; Reactome R-DRE-934578; Reactome R-XTR-934578. Derived from a Reactome Complex. Here is Reactomes nested structure for this complex: (O43597, P67775, P62714, P30153). Reactome uses a nested structure for complexes, which cannot be fully represented in SBML Level 3 Version 1 core
- PP2A(A:C):SPRY2 [plasma membrane]: symbol species_934550; Reactome R-HSA-934550; Reactome R-MMU-934550; Reactome R-RNO-934550; Reactome R-CFA-934550; Reactome R-BTA-934550; Reactome R-SSC-934550; Reactome R-DRE-934550; Reactome R-XTR-934550. Derived from a Reactome Complex. Here is Reactomes nested structure for this complex: (O43597, P67775, P62714, P30153). Reactome uses a nested structure for complexes, which cannot be fully represented in SBML Level 3 Version 1 core
- S111/S120 p-SPRY2:B-RAF [cytosol]: symbol species_1295587; Reactome R-HSA-1295587; Reactome R-MMU-1295587; Reactome R-RNO-1295587; Reactome R-CFA-1295587; Reactome R-BTA-1295587; Reactome R-SSC-1295587; Reactome R-GGA-1295587; Reactome R-DME-1295587. Derived from a Reactome Complex. Here is Reactomes nested structure for this complex: (P15056, O43597). Reactome uses a nested structure for complexes, which cannot be fully represented in SBML Level 3 Version 1 core
- PPA2A (A:C):Y55/Y227 p-SPRY2:GRB2 [plasma membrane]: symbol species_1295625; Reactome R-HSA-1295625; Reactome R-MMU-1295625; Reactome R-RNO-1295625; Reactome R-CFA-1295625; Reactome R-BTA-1295625; Reactome R-SSC-1295625; Reactome R-DRE-1295625; Reactome R-XTR-1295625. Derived from a Reactome Complex. Here is Reactomes nested structure for this complex: (P62993, O43597, P67775, P62714, P30153). Reactome uses a nested structure for complexes, which cannot be fully represented in SBML Level 3 Version 1 core
- Y55/Y227-pSPRY2:CBL [plasma membrane]: symbol species_934576; Reactome R-HSA-934576; Reactome R-MMU-934576; Reactome R-RNO-934576; Reactome R-CFA-934576; Reactome R-BTA-934576; Reactome R-SSC-934576; Reactome R-DRE-934576; Reactome R-GGA-934576. Derived from a Reactome Complex. Here is Reactomes nested structure for this complex: (P22681, O43597). Reactome uses a nested structure for complexes, which cannot be fully represented in SBML Level 3 Version 1 core
- ADP [cytosol]: symbol species_29370; CHEBI:456216; Reactome R-ALL-29370. Derived from a Reactome SimpleEntity. This is a small compound
- Ub [cytosol]: symbol species_113595; Reactome R-HSA-113595; Reactome R-MMU-113595; Reactome R-RNO-113595; Reactome R-CFA-113595; Reactome R-BTA-113595; Reactome R-SSC-113595; Reactome R-DRE-113595; Reactome R-XTR-113595. Derived from a Reactome DefinedSet. This is a list of alternative entities, any of which can perform the given function
- SPRY2:B-RAF [cytosol]: symbol species_1295598; Reactome R-HSA-1295598; Reactome R-MMU-1295598; Reactome R-RNO-1295598; Reactome R-CFA-1295598; Reactome R-BTA-1295598; Reactome R-SSC-1295598; Reactome R-GGA-1295598; Reactome R-DME-1295598. Derived from a Reactome Complex. Here is Reactomes nested structure for this complex: (P15056, O43597). Reactome uses a nested structure for complexes, which cannot be fully represented in SBML Level 3 Version 1 core
- BRAF [cytosol]: symbol species_167224; Reactome R-HSA-167224; Reactome R-MMU-167224; Reactome R-RNO-167224; Reactome R-CFA-167224; Reactome R-BTA-167224; Reactome R-SSC-167224; Reactome R-GGA-167224; Reactome R-DME-167224. Derived from a Reactome EntityWithAccessionedSequence. This is a protein
- CBL [cytosol]: symbol species_112199; Reactome R-HSA-112199; Reactome R-MMU-112199; Reactome R-RNO-112199; Reactome R-CFA-112199; Reactome R-BTA-112199; Reactome R-SSC-112199; Reactome R-DRE-112199; Reactome R-XTR-112199. Derived from a Reactome EntityWithAccessionedSequence. This is a protein
- PP2A(A:C):Y55/Y227-pSPRY2 [plasma membrane]: symbol species_934598; Reactome R-HSA-934598; Reactome R-MMU-934598; Reactome R-RNO-934598; Reactome R-CFA-934598; Reactome R-BTA-934598; Reactome R-SSC-934598; Reactome R-DRE-934598; Reactome R-XTR-934598. Derived from a Reactome Complex. Here is Reactomes nested structure for this complex: (O43597, P67775, P62714, P30153). Reactome uses a nested structure for complexes, which cannot be fully represented in SBML Level 3 Version 1 core
- Ub-(Y55/Y227)p-SPRY2 [plasma membrane]: symbol species_1370875; Reactome R-HSA-1370875; Reactome R-MMU-1370875; Reactome R-RNO-1370875; Reactome R-CFA-1370875; Reactome R-BTA-1370875; Reactome R-SSC-1370875; Reactome R-DRE-1370875; Reactome R-GGA-1370875. Derived from a Reactome Complex. Here is Reactomes nested structure for this complex: (9xP0CG48, 3xP0CG47, P62987, O43597, P62979). Reactome uses a nested structure for complexes, which cannot be fully represented in SBML Level 3 Version 1 core
- GRB2-1 [cytosol]: symbol species_74686; Reactome R-HSA-74686; Reactome R-MMU-9029108; Reactome R-RNO-74686; Reactome R-CFA-74686; Reactome R-BTA-74686; Reactome R-SSC-74686; Reactome R-DRE-74686; Reactome R-DRE-74686-2. Derived from a Reactome EntityWithAccessionedSequence. This is a protein
- p-S111,S120-SPRY2 [cytosol]: symbol species_1295590; Reactome R-HSA-1295590; Reactome R-MMU-1295590; Reactome R-RNO-1295590; Reactome R-CFA-1295590; Reactome R-BTA-1295590; Reactome R-SSC-1295590; Reactome R-GGA-1295590; Reactome R-DME-1295590. Derived from a Reactome EntityWithAccessionedSequence. This is a protein
- PPA2A(A:C):SPRY2 [cytosol]: symbol species_1295593; Reactome R-HSA-1295593; Reactome R-MMU-1295593; Reactome R-RNO-1295593; Reactome R-CFA-1295593; Reactome R-BTA-1295593; Reactome R-SSC-1295593; Reactome R-DRE-1295593; Reactome R-XTR-1295593. Derived from a Reactome Complex. Here is Reactomes nested structure for this complex: (O43597, P67775, P62714, P30153). Reactome uses a nested structure for complexes, which cannot be fully represented in SBML Level 3 Version 1 core
- PTPN11 [cytosol]: symbol species_162563; Reactome R-HSA-162563; Reactome R-MMU-162563; Reactome R-RNO-162563; Reactome R-CFA-162563; Reactome R-BTA-162563; Reactome R-SSC-162563; Reactome R-DRE-162563; Reactome R-XTR-162563. Derived from a Reactome EntityWithAccessionedSequence. This is a protein
- Pi [cytosol]: symbol species_29372; CHEBI:43474; Reactome R-ALL-29372. Derived from a Reactome SimpleEntity. This is a small compound
- PP2A (A:C) [cytosol]: symbol species_934544; Reactome R-HSA-934544; Reactome R-MMU-934544; Reactome R-RNO-934544; Reactome R-CFA-934544; Reactome R-BTA-934544; Reactome R-SSC-934544; Reactome R-DRE-934544; Reactome R-XTR-934544. Derived from a Reactome Complex. Here is Reactomes nested structure for this complex: (P67775, P62714, P30153). Reactome uses a nested structure for complexes, which cannot be fully represented in SBML Level 3 Version 1 core
- p-T,Y MAPK dimers [cytosol]: symbol species_1268261; Reactome R-HSA-1268261; Reactome R-MMU-1268261; Reactome R-RNO-1268261; Reactome R-CFA-1268261; Reactome R-BTA-1268261; Reactome R-SSC-1268261; Reactome R-DRE-1268261; Reactome R-XTR-109855. Derived from a Reactome DefinedSet. This is a list of alternative entities, any of which can perform the given function
- SRC-1 [plasma membrane]: symbol species_65043; Reactome R-HSA-65043; Reactome R-MMU-65043; Reactome R-RNO-65043; Reactome R-CFA-65043; Reactome R-BTA-65043; Reactome R-SSC-65043; Reactome R-DRE-65043; Reactome R-GGA-65043. Derived from a Reactome EntityWithAccessionedSequence. This is a protein
- ATP [cytosol]: symbol species_113592; CHEBI:30616; Reactome R-ALL-113592. Derived from a Reactome SimpleEntity. This is a small compound
- Ub:Y55/Y227-pSPRY2:CBL [plasma membrane]: symbol species_934572; Reactome R-HSA-934572; Reactome R-MMU-934572; Reactome R-RNO-934572; Reactome R-CFA-934572; Reactome R-BTA-934572; Reactome R-SSC-934572; Reactome R-DRE-934572; Reactome R-GGA-934572. Derived from a Reactome Complex. Here is Reactomes nested structure for this complex: (P22681, 9xP0CG48, 3xP0CG47, P62987, O43597, P62979). Reactome uses a nested structure for complexes, which cannot be fully represented in SBML Level 3 Version 1 core
- PPA2A (A:C):S112/S115 p-SPRY2 [cytosol]: symbol species_1295605; Reactome R-HSA-1295605; Reactome R-MMU-1295605; Reactome R-RNO-1295605; Reactome R-CFA-1295605; Reactome R-BTA-1295605; Reactome R-SSC-1295605; Reactome R-DRE-1295605; Reactome R-XTR-1295605. Derived from a Reactome Complex. Here is Reactomes nested structure for this complex: (O43597, P67775, P62714, P30153). Reactome uses a nested structure for complexes, which cannot be fully represented in SBML Level 3 Version 1 core
- p-T250,T255,T385,S437-MKNK1 [cytosol]: symbol species_947860; Reactome R-HSA-947860; Reactome R-MMU-947860; Reactome R-RNO-947860; Reactome R-CFA-947860; Reactome R-BTA-947860; Reactome R-SSC-947860; Reactome R-XTR-947860; Reactome R-DME-947860. Derived from a Reactome EntityWithAccessionedSequence. This is a protein

Reactions
1. PPA2A dephosphorylates SPRY2: PPA2A (A:C):S112/S115 p-SPRY2 [cytosol] => PPA2A(A:C):SPRY2 [cytosol] + 2 Pi [cytosol]
   catalyst: PPA2A (A:C):S112/S115 p-SPRY2 [cytosol]
   Reactome R-HSA-1295632, GO:0004722, EC 3.1.3.16, PMID 17255109
   In unstimulated cells, SPRY2 has been shown to be phosphorylated on multiple serine and threonine residues. In these cells, SPRY2 exists in a complex with the regulatory and catalytic subunits (A and C, respectively) of the serine/threonine phosphatase PP2A. After stimulation with FGF, the catalytic activity of PP2A increases and the phosphatase dephophorylates SPRY at serine 112 and serine 115. This is thought to promote changes in tertiary structure that promote GRB2 binding and phosphorylation of Y55 and Y227.
2. SRC phosphorylates SPRY2 on Y55 and Y227: PP2A(A:C):SPRY2 [plasma membrane] + 2 ATP [cytosol] => PP2A(A:C):Y55/Y227-pSPRY2 [plasma membrane] + 2 ADP [cytosol]
   catalyst: SRC-1 [plasma membrane]
   inhibitor: PP2A(A:C):S112/S121-pSPRY2 [plasma membrane]
   Reactome R-HSA-1295609, GO:0004713, EC 2.7.10.2, PMID 15564375, PMID 12815057, PMID 15637081, PMID 16479008
   Sprouty 2 protein is phosphorylated on tyrosine residue 55. The ability of SRC kinase to catalyze this reaction has been demonstrated with purified proteins in vitro (Li et al. 2004) and in cultured cells with studies of the effects of SRC-family pharmacological inhibitors and of dominant-negative mutant SRC proteins (Rubin et al, 2005). SRC kinase also phosphorylates numerous tyrosine residues in the C terminal region of SPRY2 including Y227, in response to FGF but not EGF stimulation (Rubin et al, 2005; Fong et al, 2003). SRC-mediated phosphorylation of SPRY2 at Y55 is negatively regulated by MNK1-dependent serine phosphorylation of SPRY2. MNK1-mediated SPRY2 phosphorylation stabilizes SPRY2 by antagonizing tyrosine phosphorylation and CBL binding, thus limiting ubiquitin-mediated degrad
3. SPRY2 is serine phosphorylated in response to MAPK activation: SPRY2:B-RAF [cytosol] => S111/S120 p-SPRY2:B-RAF [cytosol]
   stimulator: p-T,Y MAPK dimers [cytosol]
   Reactome R-HSA-1295634, PMID 19690147, PMID 11698404
   Some evidence suggests that SPRY2 can exert its negative role on FGF signaling at the level of RAF activation. Hypophosphorylated SPRY2 binds to inactive B-RAF, preventing it from activating ERK signaling. MAPK activation results in phosphorylation of SPRY2 on six serine residues (S7, S42, S111, S120, S140 and S167), and inhibits B-RAF binding. Phosphorylation of serine residues 111 and 120 on SPRY2 requires MAPK activation, however the identity of the phosphorylating kinase has not been established. Phosphorylation at these two site (S111 and S120) directly affects B-RAF binding while the remaining four sites appear to contribute indirectly. Oncogenic forms of B-RAF such as B-RAF V600E, which adopt active kinase conformations, do not associate with SPRY2, regardless of its phosphorylation
4. SPRY2 binds GRB2: PP2A(A:C):Y55/Y227-pSPRY2 [plasma membrane] + GRB2-1 [cytosol] => PPA2A (A:C):Y55/Y227 p-SPRY2:GRB2 [plasma membrane]
   Reactome R-HSA-1295613, PMID 16893902, PMID 15637081
   Some evidence suggests that SPRY2 may exert its negative effect by binding to GRB2 and competing with the GRB2:SOS1 interaction that is required for MAPK activation. SPRY2 phosphorylation at Y55 is stimulated in response to both FGF and EGF, and is required for SPRY2 to act as a negative regulator of FGF signaling. Y55 is not thought to be a GRB2 binding site, however. Instead, phosphorylation at Y55 is thought to cause a conformational change in SPRY2 that reveals a cryptic PXXPXPR GRB2-docking site in the C-terminal of SPRY2.SPRY2 has also been shown to be phosphorylated at multiple tyrosine residues in its C-terminal in response to FGF, but not EGF, stimulation. This phosphorylation, in particular at residue 227, is thought to augment the ability of SPRY2 to inhibit FGF signaling throug
5. CBL dissociates from ubiquitinated p-SPRY2: Ub:Y55/Y227-pSPRY2:CBL [plasma membrane] => Ub-(Y55/Y227)p-SPRY2 [plasma membrane] + CBL [cytosol]
   Reactome R-HSA-1295621, PMID 12593796, PMID 12593795
   After ubiquitination, CBL dissociates from SPRY2
6. PPTN11 dephosphorylates SPRY2: PPA2A (A:C):Y55/Y227 p-SPRY2:GRB2 [plasma membrane] => PP2A(A:C):Y55/Y227-pSPRY2 [plasma membrane] + GRB2-1 [cytosol]
   catalyst: PTPN11 [cytosol]
   Reactome R-HSA-1549564, GO:0004725, EC 3.1.3.48, PMID 15031289, PMID 17993263
   PPTN11 (also known as SHP2) may exert its positive effects on MAPK activation in response to FGF stimulation by catalyzing the dephosphorylation of tyrosine resides on SPRY2. This dephosphorylation promotes dissociation of the GRB2/SPRY2 complex and as a consequence stimulates GRB2 association with the activated receptor, leading to sustained MAPK signaling.
7. SPRY2 translocates to the plasma membrane: PPA2A(A:C):SPRY2 [cytosol] => PP2A(A:C):SPRY2 [plasma membrane]
   Reactome R-HSA-1295599, PMID 11279012, PMID 11238463, PMID 10887178, PMID 12391162
   SPRY2 translocates to the plasma membrane upon activation of cells with FGF, and translocation is required for the inhibition of growth factor-stimulated cell migration, proliferation and differentiation. Translocation may be mediated by interactions with PIP2 in the membrane, palmitoylation of the C-terminal region of SPRY2 and/or interactions with caveolin-1.
8. SPRY2 binds CBL: PP2A(A:C):Y55/Y227-pSPRY2 [plasma membrane] + CBL [cytosol] => PP2A (A:C) [cytosol] + Y55/Y227-pSPRY2:CBL [plasma membrane]
   Reactome R-HSA-1295622, PMID 12815057, PMID 12593796, PMID 11053437
   The N terminal TKB domain of CBL binds to the phospho-tyrosine 55 of SPRY2, targeting SPRY2 for degradation by the 26S proteasome. Y55 is also a binding site for PP2A, which dephosphorylates numerous serine and threonine residues on SPRY2, allowing a conformational change that may promote a SPRY2:GRB2 interaction and limit the extent of MAPK activation following FGF stimulation.
9. B-RAF dissociates from S111/S120 p-SPRY2: S111/S120 p-SPRY2:B-RAF [cytosol] => p-S111,S120-SPRY2 [cytosol] + BRAF [cytosol]
   Reactome R-HSA-1295604, PMID 19690147
   MAPK-dependent serine phosphorylation of SPRY2 disrupts complex formation with B-RAF.
10. Phosphorylated SPRY2 is ubiquitinated by CBL: Y55/Y227-pSPRY2:CBL [plasma membrane] + Ub [cytosol] => Ub:Y55/Y227-pSPRY2:CBL [plasma membrane]
   catalyst: Y55/Y227-pSPRY2:CBL [plasma membrane]
   Reactome R-HSA-934604, GO:0061630, PMID 12593795, PMID 12593796
   In humans, the phosphorylated adaptor protein Sprouty2 is ubiquitinated by the E3 ubiquitin ligase CBL, marking it for degradation by the 26S proteasome.
11. SPRY2 is phosphorylated by phosphorylated MNK1: PP2A(A:C):SPRY2 [plasma membrane] + 2 ATP [cytosol] => PP2A(A:C):S112/S121-pSPRY2 [plasma membrane] + 2 ADP [cytosol]
   catalyst: p-T250,T255,T385,S437-MKNK1 [cytosol]
   Reactome R-HSA-934559, GO:0004674, EC 2.7.11.1, PMID 16479008, PMID 19690147
   In humans, the phosphorylated MNK1 kinase phosphorylates the adaptor protein Sprouty2 on Ser112 and Ser121, and also at some other serine and threonine residues. MNK1 appears not to form a complex with Sprouty2. Some of these (including the two main sites mentioned above) conform to the serine-containing consensus sites for phosphorylation by MNK1 kinase (K/R-X-X-S, R-X-S). It appears that serine phosphorylation is required to protect Sprouty2 from degradation.In the absence of serine phosphorylation, phosphorylation of Tyr55 and subsequent binding to E3 ubiquitin ligase, CBL, is enhanced. Serine phosphorylation of Sprouty2 appears to stabilise the protein by interfering with its potential phosphorylation of Tyr55 (Sprouty2 appears to be a poor substrate for c-Src kinase) in response to gr